# TNFSF18
Organism: Homo sapiens
Protein name: Tumor necrosis factor ligand superfamily member 18

Ligands in cell-cell communication lists:
- TNFRSF18 (Tumor necrosis factor receptor superfamily member 18): listed by Baccin 2019 (via LIANA), HPMR (via LIANA), OmniPath ligrecextra; most lists have ligand and receptor the other way round; PMID 18378892, 10037686, 18040044, 10074428, 35256819, 33654081